2-Hydroxy-cis-hex-2,4-dienoate (cpd08209) in ModelSEED biochemistry

formula C6H7O3, charge -1, mass 127.0; SMILES C/C=C\C=C(\O)C(=O)[O-]; InChIKey VPGPQVKJUYKKNN-AWYLAFAOSA-M

Synonyms: (Z,Z)-2-hydroxyhexa-2,4-dienoate

KEGG C11354; ChEBI 63693; BiGG 2hchd

Formed in:
- H+ + 2-Oxo-5-methyl-cis-muconate => CO2 + 2-Hydroxy-cis-hex-2,4-dienoate (rxn03675, EC 4.1.1.77)
- H2O + 2-Hydroxy-5-methyl-cis,cis-muconic semialdehyde => Formate + H+ + 2-Hydroxy-cis-hex-2,4-dienoate (rxn04096, EC 3.7.1.9)
- H2O + 3-Hydroxy-5,9,17-trioxo-4,5:9,10-disecoandrosta-1(10),2-dien-4-oate => H+ + 2-Hydroxy-cis-hex-2,4-dienoate + 3-[(3aS,4S,7aS)-7a-Methyl-1,5-dioxo-octahydro-1H-inden-4-yl]propanoate (rxn50047)
Consumed in:
- H2O + 2-Hydroxy-cis-hex-2,4-dienoate <=> 4-Hydroxy-2-oxohexanoate (rxn04095, EC 4.2.1.80)